Transport, Endoplasmic Reticular in Saccharomyces cerevisiae
Subsystem of Herrgård2008_MetabolicNetwork_Yeast (BioModels MODEL0072364382), a genome-scale metabolic model of Saccharomyces cerevisiae. It holds 16 reactions.

1. 6-phospho-D-glucono-1,5-lactone endoplasmic reticular transport via diffusion (62)
   6-phospho-D-glucono-1,5-lactone [cytoplasm] <=> 6-phospho-D-glucono-1,5-lactone [endoplasmic reticulum]

2. ceramide-1 (C24) endoplasmic reticular transport (292)
   Ceramide-1 (Sphinganine:n-C24:0) [cytoplasm] <=> Ceramide-1 (Sphinganine:n-C24:0) [endoplasmic reticulum]

3. ceramide-1 (C26) endoplasmic reticular transport (293)
   Ceramide-1 (Sphinganine:n-C26:0) [cytoplasm] <=> Ceramide-1 (Sphinganine:n-C26:0) [endoplasmic reticulum]

4. ceramide-2 (C24) endoplasmic reticular transport (294)
   Ceramide-2 (Phytosphingosine:n-C24:0) [cytoplasm] <=> Ceramide-2 (Phytosphingosine:n-C24:0) [endoplasmic reticulum]

5. ceramide-2 (C26) endoplasmic reticular transport (295)
   Ceramide-2 (Phytosphingosine:n-C26:0) [cytoplasm] <=> Ceramide-2 (Phytosphingosine:n-C26:0) [endoplasmic reticulum]

6. dolichol phosphate endoplasmic reticular transport via proton symport (425)
   Dolichol phosphate [cytoplasm] + H+ [cytoplasm] <=> Dolichol phosphate [endoplasmic reticulum] + H+ [endoplasmic reticulum]

7. ergosterol endoplasmic reticular transport (461)
   Ergosterol [endoplasmic reticulum] <=> Ergosterol [cytoplasm]

8. Ergosta-5,6,22,24,(28)-tetraen-3beta-ol endoplamic reticular transport (462)
   Ergosta-5,7,22,24,(28)-tetraen-3beta-ol [cytoplasm] <=> Ergosta-5,7,22,24,(28)-tetraen-3beta-ol [endoplasmic reticulum]

9. glucose 6-phosphate endoplasmic reticular transport via diffusion (609)
   D-Glucose 6-phosphate [cytoplasm] <=> D-Glucose 6-phosphate [endoplasmic reticulum]

10. H2O endoplasmic reticulum transport (709)
   H2O [cytoplasm] <=> H2O [endoplasmic reticulum]

11. mannan endoplasmic reticulum transport via diffusion (849)
   Mannan [cytoplasm] <=> Mannan [endoplasmic reticulum]

12. O2  transport, endoplasmic reticulum (967)
   O2 [cytoplasm] <=> O2 [endoplasmic reticulum]

13. phytosphinganine 1-phosphate endoplasmic reticular transport (1085)
   Phytosphingosine 1-phosphate [cytoplasm] <=> Phytosphingosine 1-phosphate [endoplasmic reticulum]

14. sphinganine 1-phosphate endoplasmic reticular transport (1181)
   Sphinganine 1-phosphate [cytoplasm] <=> Sphinganine 1-phosphate [endoplasmic reticulum]

15. Squalene-2,3-epoxide endoplamic reticular transport (1189)
   (S)-Squalene-2,3-epoxide [endoplasmic reticulum] <=> (S)-Squalene-2,3-epoxide [cytoplasm]

16. squalene endoplamic reticular transport (1193)
   Squalene [cytoplasm] <=> Squalene [endoplasmic reticulum]